Text mining of the figure suggests these Homo sapiens genes: NEDD4, FOXM1, YAP1

Caption: Proposed mechanism underlying NEDD4 in enhancing reactive astrogliosis after SCI. NEDD4 promotes K63-linked ubiquitination of YAP1 at K254, thereby preventing the interaction between YAP1 and HSC70 and inhibiting the CMA degradation of YAP1. Activation of the ROS-FOXM1 signaling pathway induces NEDD4 transcription, leading to increased YAP1 stability and subsequent promotion of reactive astrogliosis, wound healing, and functional recovery after SCI. In the absence of NEDD4, YAP1 protein becomes unstable, reactive astrogliosis is suppressed, and locomotor functional recovery after SCI is impaired
Paper: NEDD4 promotes reactive astrogliosis by enhancing K63-linked ubiquitination and inhibiting chaperone-mediated autophagy degradation of YAP1. Wu Ye, et al. Int J Biol Sci. 2026;22(2). PMC12781170, F8
Pathway figure: Proposed mechanism underlying NEDD4 in enhancing reactive astrogliosis after SCI
